Organism: Escherichia coli K-12 MG1655
Location: Cell inner membrane; Multi-pass membrane protein
General function: Involved in transporter activity
Specific function: Transport of uracil in the cell

## Metabolites
Hydrogen ion; Uracil

## Gene Ontology
Component: cell part; membrane
Function: transporter activity
Process: establishment of localization; transmembrane transport; transport

## References
PMID 7721693, PMID 9278503, PMID 15919996, PMID 16738553, PMID 9205837

Protein: Uracil permease (uraA, b2497, UniProt P0AGM7); also called Uracil transporter